# wcaB, putative acyl transferase (Escherichia coli K-12)

Lipid-related gene in the LIPID MAPS Proteome Database (LMP007764). Gene ID 946573. UniProt P0ACC9.

Synonyms: ECK2052; JW2043
Summary: WcaB contains hexapeptide repeats. [More information is available at EcoGene: EG13570]. WcaB is believed to be an acetyl transferase involved in colanic acid synthesis based on sequence similarity and its presence in a putative colanic acid synthesis operon . wcaB was shown to not be expressed when cultured in rich medium . wcaB was shown to be upregulated in response to osmotic shock and in sessile bacteria . [More information is available at EcoCyc: G7103].
Pathway: Slime biogenesis; slime polysaccharide biosynthesis.
Similarity: Belongs to the transferase hexapeptide repeat family. {ECO:0000305}.
GO function: acetyltransferase activity (ISS); serine O-acetyltransferase activity (IEA)
GO process: cysteine biosynthetic process from serine (IEA); lipopolysaccharide biosynthetic process (IEA); slime layer polysaccharide biosynthetic process (IEA)
GO component: cytoplasm (IEA)
Domains: Bacterial transferase hexapeptide repeat; Colanic_acid_synth_WcaB; Hexapeptide transferase, conserved site; Ser_O-AcTrfase; Trimeric LpxA-like